Reaction: L-alanine + 3-phenylpyruvate = pyruvate + L-phenylalanine
Mass and charge balanced.

The same reaction in each source database:
- KEGG: L-Phenylalanine + Pyruvate <=> Phenylpyruvate + L-Alanine
- MetaCyc: L-phenylalanine + pyruvate <=> 3-phenyl-2-oxopropanoate + L-alanine
- Rhea: L-phenylalanine + pyruvate = 3-phenylpyruvate + L-alanine
- SABIO-RK: Pyruvate + L-Phenylalanine = L-Alanine + Phenylpyruvate
- ModelSEED: Pyruvate + L-Phenylalanine = L-Alanine + Phenylpyruvate

Names: L-phenylalanine:pyruvate aminotransferase; L-Phenylalanine(L-histidine):pyruvate aminotransferase; L-phenylalanine(L-histidine):pyruvate aminotransferase; R00692; histidine:pyruvate aminotransferase; phenylalanine (histidine) aminotransferase; phenylalanine(histidine) transaminase; phenylalanine(histidine):pyruvate aminotransferase; 2.6.1.58-RXN.e; aromatic-amino-acid transaminase
EC numbers: 2.6.1.57 (aromatic-amino-acid transaminase); 2.6.1.58 (phenylalanine(histidine) transaminase)
Source identifiers: KEGG R00692, MetaCyc 2.6.1.58-RXN, Rhea 13053, SABIO-RK 1072, ModelSEED rxn00491, ModelSEED rxn37938
MetaNetX MNXR125716
